Reaction: 2 a reduced ferredoxin [iron-sulfur] cluster + 2 H(+) + p-xylene + O2 = 2 an oxidized ferredoxin [iron-sulfur] cluster + 4-methylbenzyl alcohol + H2O
Mass and charge balanced.
Compounds:
- a reduced ferredoxin [iron-sulfur] cluster (MNXM169; metacycM:Reduced-ferredoxins), Fe2S2*8, charge 1, SMILES [*][*][Fe+2]1([*][*])[S-2][Fe+3]([*][*])([*][*])[S-2]1
- H(+) (MNXM1; mnx:PROTON), H, charge 1, SMILES [H+]
- p-xylene (MNXM3685; chebi:27417), C8H10, charge 0, SMILES CC1=CC=C(C)C=C1
- O2 (MNXM735438; chebi:15379), O2, charge 0, SMILES O=O
- an oxidized ferredoxin [iron-sulfur] cluster (MNXM178; metacycM:Oxidized-ferredoxins), Fe2S2*8, charge 2, SMILES [*][*][Fe+3]1([*][*])[S-2][Fe+3]([*][*])([*][*])[S-2]1
- 4-methylbenzyl alcohol (MNXM3500; chebi:1895), C8H10O, charge 0, SMILES CC1=CC=C(CO)C=C1
- H2O (WATER; mnx:WATER), H2O, charge 0, SMILES [H]O[H]

The same reaction in each source database:
- KEGG: p-Xylene + Oxygen + 2 Reduced ferredoxin + 2 H+ <=> 4-Methylbenzyl alcohol + 2 Oxidized ferredoxin + H2O
- MetaCyc: 1,4-dimethylbenzene + dioxygen + 2 a reduced ferredoxin [iron-sulfur] cluster + 2 H+ => 4-methylbenzyl alcohol + 2 an oxidized ferredoxin [iron-sulfur] cluster + H2O

Names: p-xylene,ferredoxin:oxygen oxidoreductase (methyl-hydroxylating); toluene methyl-monooxygenase
EC numbers: 1.14.15.26 (toluene methyl-monooxygenase)
Source identifiers: KEGG R05288, MetaCyc RXN-8579
MetaNetX MNXR146190
